A genetic model for sex determination, controlled by a balance of antagonistic pathways
Complementary pathways in mammalian female sex determination. Serge Nef, et al. J Biol. 2009;8(8):74-74. PMC2776915, F1

A genetic model for sex determination, controlled by a balance of antagonistic pathways. In XY gonads, Sry triggers upregulation of Sox9, leading to Sertoli cell commitment and testicular differentiation. Sertoli cell differentiation is a result of the establishment of a positive feedback loop between Sox9 and secretion of Fgf9 (and also PGD2; not shown), which act in a paracrine manner to recruit additional Sertoli cells. In XX gonads, two independent signaling pathways involving the Rspo1/Wnt4/β-catenin pathway and Foxl2 tilt the balance towards the female side and silence Sox9 and Fgf9. Arrows indicate stimulation; T bars indicate inhibition.

Text mining of the figure suggests these Homo sapiens genes: SOX9, WNT4, RSPO1, FGF9, SRY, FOXL2, FOXI2, CTNNB1
Text mining of the figure suggests these Mus musculus genes: Sox9, Wnt4, Rspo1, Fgf9, Sry, Foxl2, Foxi2, Ctnnb1
